One of the physiological pathways underlying combined excess Ca and extreme pH tolerance in winter-type-KAWLR
Analyzing the Specificity of KAWLR Genetic Resources in Afghan Landrace Wheat for Ca-Rich High pH Soil Tolerance Using Proteomics. Emdadul Haque, et al. Int J Mol Sci. 2026 Jan;27(1). PMC12785328, F6

One of the physiological pathways underlying combined excess Ca and extreme pH tolerance in winter-type-KAWLR. The central physiological pathway is shown with solid arrows. The specific P transport pathway is highlighted in red. “↑” and “↓” indicate up- and down-regulation of the relative genes/pathways. For further details, see Discussion
